Canonical FLT3 and mutant FLT3 signaling pathways
Targeting Oncogenic Signaling in Mutant FLT3 Acute Myeloid Leukemia: The Path to Least Resistance. Dilana Staudt, et al. Int J Mol Sci. 2018 Oct;19(10):3198. PMC6214138, Figure 2

Canonical FLT3 and mutant FLT3 signaling pathways. Similar and divergent signaling pathways of wild-type and mutant FLT3 identified by functional genomic studies and large scale proteomic profiling experiments. (A) Upon binding of the FLT3 ligand (FLT3L), the FLT3 receptor undergoes a change in conformation and trans-autophosphorylation. (B) FLT3-ITD, (C) FLT3-TKD and (D) FLT3-ITD-TKD dual mutations lead to constitutive, ligand independent activation of the FLT3 receptor. Subsequent recruitment of adaptor proteins effects the activation of downstream kinase signaling pathways, such as MAPK, JAK-STAT, and PI3K. Coloring indicates activation of pathway phosphorylation or expression changes associated with the wild-type and mutant FLT3 receptor forms. Numbers indicate amino acid residues of the human protein sequence. Figure created using data from references [,,,,,,,,,,,,,].

Automatic matches of the figure's words to Homo sapiens gene names (unchecked): FLT3, PTPRA, SHE, MTOR, BAD, PTPA, LYN
